Organism: Homo sapiens
Source: CollecTRI2
Regulator class: DNA-binding transcription factor
Content: signed links from curated resources and from text mining of abstracts (ExTRI2); counts in brackets are statements of an increase or a decrease

Activated targets (40):
- AHCY (adenosylhomocysteinase): ExTRI2; PMID 34709988
- APAF1 (apoptotic peptidase activating factor 1): ExTRI2; PMID 12975577
- ATM (ATM serine/threonine kinase): ExTRI2; PMID 12975577
- BCL2 (BCL2 apoptosis regulator): ExTRI2; PMID 12975577
- CCNA2 (cyclin A2): NTNU Curated; PMID 24335704
- CCNE1 (cyclin E1): ExTRI2, TRRUST, SIGNOR, DoRothEA_A (5 up, 0 down); PMID 12029633, 14618416
- CDC25C (cell division cycle 25C): ExTRI2; PMID 22962304
- CDC6 (cell division cycle 6): ExTRI2; PMID 29855511
- CDK1 (cyclin dependent kinase 1): ExTRI2, TRRUST, SIGNOR, DoRothEA_A (4 up, 0 down); PMID 14618416, 8223441
- DHFR (dihydrofolate reductase): ExTRI2, TRRUST, SIGNOR, GEREDB, NTNU Curated, DoRothEA_A (6 up, 2 down); PMID 14618416, 11158299, 12788094, 16135794, 18793430, 8223441
- E2F1 (E2F transcription factor 1): ExTRI2, NTNU Curated (4 up, 0 down); PMID 9704924, 15863509, 22911364, 27825926, 27871936
- EXO1 (exonuclease 1): ExTRI2; PMID 30361254
- FUBP1 (far upstream element binding protein 1): ExTRI2; PMID 24824848
- IL10 (interleukin 10): ExTRI2; PMID 14515260
- ITCH (itchy E3 ubiquitin protein ligase): ExTRI2; PMID 22319664
- KCMF1 (potassium channel modulatory factor 1): ExTRI2; PMID 34709988
- KPNA2 (karyopherin subunit alpha 2): ExTRI2 (2 up, 0 down); PMID 30254209, 22125623
- MANBAL (mannosidase beta like): ExTRI2; PMID 34709988
- MPO (myeloperoxidase): ExTRI2; PMID 8683986
- MSH6 (mutS homolog 6): ExTRI2; PMID 30361254
- MYBL2 (MYB proto-oncogene like 2): ExTRI2, TRRUST, SIGNOR, DoRothEA_A (5 up, 1 down); PMID 14618416, 8806697, 8760872
- MYC (MYC proto-oncogene, bHLH transcription factor): ExTRI2, NTNU Curated (2 up, 0 down); PMID 7753559
- MYCN (MYCN proto-oncogene, bHLH transcription factor): ExTRI2 (2 up, 0 down); PMID 34746136
- NRIP1 (nuclear receptor interacting protein 1): ExTRI2, TRRUST (2 up, 0 down); PMID 22629304
- PCNA (proliferating cell nuclear antigen): ExTRI2, TRRUST, SIGNOR, DoRothEA_A (4 up, 0 down); PMID 14618416
- PITX1 (paired like homeodomain 1): ExTRI2; PMID 27802335, 27880827
- PTTG1 (PTTG1 regulator of sister chromatid separation, securin): NTNU Curated; PMID 19837943
- RAD51 (RAD51 recombinase): ExTRI2; PMID 30361254, 27802335
- RB1 (RB transcriptional corepressor 1): NTNU Curated; PMID 8361753
- RRM1 (ribonucleotide reductase catalytic subunit M1): ExTRI2, TRRUST, SIGNOR, DoRothEA_A (4 up, 0 down); PMID 14618416
- SP1 (Sp1 transcription factor): NTNU Curated; PMID 18769160
- STMN1 (stathmin 1): ExTRI2, NTNU Curated (7 up, 0 down); PMID 22911364, 31783876, 24218338
- TCF3 (transcription factor 3): ExTRI2; PMID 8289811, 1534398, 7933066, 2140887
- TK1 (thymidine kinase 1): ExTRI2 (4 up, 0 down); PMID 37715794
- TNF (tumor necrosis factor): ExTRI2; PMID 25525995
- TP53 (tumor protein p53): ExTRI2, TRRUST (5 up, 4 down); PMID 8557038, 35212626, 22012588, 8524253, 12975577, 11314026
- TP73 (tumor protein p73): ExTRI2; PMID 12975577
- TYMS (thymidylate synthetase): ExTRI2, TRRUST, SIGNOR, DoRothEA_A (4 up, 0 down); PMID 14618416
- U2AF2 (U2 small nuclear RNA auxiliary factor 2): ExTRI2 (3 up, 0 down); PMID 35502531
- UBE2C (ubiquitin conjugating enzyme E2 C): ExTRI2; PMID 25368385

Repressed targets (13):
- ABCB1 (ATP binding cassette subfamily B member 1): ExTRI2; PMID 31759350
- CDKN1A (cyclin dependent kinase inhibitor 1A): ExTRI2, NTNU Curated (3 up, 5 down); PMID 9191053, 10029406, 10702805, 22012588, 27802335
- CXCL3 (C-X-C motif chemokine ligand 3): ExTRI2; PMID 21898357
- EDA (ectodysplasin A): ExTRI2; PMID 35354317
- FN1 (fibronectin 1): ExTRI2; PMID 35354317
- HDAC1 (histone deacetylase 1): ExTRI2; PMID 12788094
- IL1B (interleukin 1 beta): ExTRI2; PMID 21898357
- IL6 (interleukin 6): ExTRI2 (2 up, 7 down); PMID 31069838, 30365067, 30944206, 25525995
- PTEN (phosphatase and tensin homolog): ExTRI2 (1 up, 1 down); PMID 31592114
- SP3 (Sp3 transcription factor): ExTRI2; PMID 18342022
- STAT3 (signal transducer and activator of transcription 3): ExTRI2 (1 up, 2 down); PMID 18687693, 30365067
- TLR4 (toll like receptor 4): ExTRI2 (1 up, 1 down); PMID 30365067
- VCL (vinculin): ExTRI2; PMID 35354317

Targets with no sign in the literature, given a positive sign by the database's default rules (11):
- CAV1 (caveolin 1): TRRUST, TFactS, DoRothEA_A; PMID 10684646
- GAPDH (glyceraldehyde-3-phosphate dehydrogenase): ExTRI2; PMID 18793430
- KPNB1 (karyopherin subunit beta 1): ExTRI2; PMID 22125623
- WWP2 (WW domain containing E3 ubiquitin protein ligase 2): ExTRI2; PMID 31592114
- UNG (uracil DNA glycosylase): ExTRI2; PMID 9490791
- BRCA1 (BRCA1 DNA repair associated): ExTRI2; PMID 27802335
- HMOX1 (heme oxygenase 1): NTNU Curated; PMID 18957281
- USP11 (ubiquitin specific peptidase 11): ExTRI2; PMID 31592114
- CXCR1 (C-X-C motif chemokine receptor 1): ExTRI2; PMID 30365067
- NRG1 (neuregulin 1): ExTRI2; PMID 21949880
- SELE (selectin E): ExTRI2; PMID 30365067

Regulator: TFDP1 (transcription factor Dp-1)
